Ortholog: flavone synthase I
KEGG ortholog K13077
Symbol: FNSI
EC: 1.14.20.5

Reactions catalysed
  Naringenin + 2-Oxoglutarate + Oxygen <=> Apigenin + Succinate + CO2 + H2O (R02445)
  Eriodictyol + 2-Oxoglutarate + Oxygen <=> Luteolin + Succinate + CO2 + H2O (R03590)
  Pentahydroxyflavanone + 2-Oxoglutarate + Oxygen <=> Tricetin + Succinate + CO2 + H2O (R06551)
  Liquiritigenin + 2-Oxoglutarate + Oxygen <=> 7,4'-Dihydroxyflavone + Succinate + CO2 + H2O (R07712)
  Pinocembrin + 2-Oxoglutarate + Oxygen <=> Chrysin + Succinate + CO2 + H2O (R08081)

Pathways
  Flavonoid biosynthesis (map00941)
  Isoflavonoid biosynthesis (map00943)
  Metabolic pathways (map01100)
  Biosynthesis of secondary metabolites (map01110)

Functional classification
  Enzymes > 1. Oxidoreductases > 1.14  Acting on paired donors, with incorporation or reduction of molecular oxygen > 1.14.20  With 2-oxoglutarate as one donor, and the other dehydrogenated > 1.14.20.5  flavone synthase I

Cross-references
  GO: 0033759

References
  Martens S et al. Divergent evolution of flavonoid 2-oxoglutarate-dependent dioxygenases in parsley. FEBS Lett 544:93-8 (2003) doi:10.1016/S0014-5793(03)00479-4
